MNXR152345: UDPglucose:flavonol 3-O-D-glucosyltransferase

Reaction: UDP + H(+) + Flavonol 3-O-beta-D-glucoside = UDP-alpha-D-glucose + flavonol
Mass and charge balanced.
Compounds:
- UDP (MNXM1102128; chebi:58223), C9H11N2O12P2, charge -3, SMILES O=C1C=CN([C@@H]2O[C@H](COP(=O)([O-])OP(=O)([O-])[O-])[C@@H](O)[C@H]2O)C(=O)N1
- H(+) (MNXM1; mnx:PROTON), H, charge 1, SMILES [H+]
- Flavonol 3-O-beta-D-glucoside (MNXM728228; keggC:C03946), C21H20O8, charge 0, SMILES O=C1C2=CC=CC=C2OC(C2=CC=CC=C2)=C1O[C@@H]1O[C@H](CO)[C@@H](O)[C@H](O)[C@H]1O
- UDP-alpha-D-glucose (MNXM1364019; chebi:58885), C15H22N2O17P2, charge -2, SMILES O=C1C=CN([C@@H]2O[C@H](COP(=O)([O-])OP(=O)([O-])O[C@H]3O[C@H](CO)[C@@H](O)[C@H](O)[C@H]3O)[C@@H](O)[C@H]2O)C(=O)N1
- flavonol (MNXM4588; chebi:5078), C15H10O3, charge 0, SMILES O=C1C(O)=C(C2=CC=CC=C2)OC2=C1C=CC=C2
EC numbers: 2.4.1.91 (flavonol 3-O-glucosyltransferase)

The same reaction in each source database:
- KEGG R03267 (UDPglucose:flavonol 3-O-D-glucosyltransferase): UDP-glucose + Flavonol <=> UDP + Flavonol 3-O-beta-D-glucoside
- ModelSEED rxn02340 (UDPglucose:flavonol 3-O-D-glucosyltransferase; R03267): UDP-glucose + Flavonol = UDP + Flavonol 3-O-D-glucoside
